Caption: Oxylipin pathway. In the oxylipin pathway, 13-HPOD is catabolized by CYP74B (HPL) to produce hexanal and 12-oxo-cis-9-dodecenoic acid, and 13-HPOT is catabolized by either CYP74B (HPL) to form cis-3-hexenal and 12-oxo-cis-9-dodecenoic acid or by CYP74A (AOS) to form JA and its derivatives. cis-3-Hexenal is further converted to trans-2-hexenal by an isomerization factor and all C6 aldehydes are interconverted to their alcohol forms by ADHs.
Paper: Variations in CYP74B2 (Hydroperoxide Lyase) Gene Expression Differentially Affect Hexenal Signaling in the Columbia and Landsberg erecta Ecotypes of Arabidopsis. Hui Duan, et al. Plant Physiol. 2005 Nov;139(3):1529-1544. PMC1283787, F1
Pathway figure: Oxylipin pathway
